Schematic Diagram of Matrix Protein Import into Peroxisomes.Cytosolic PEX5 and PEX7 recognize their cargo proteins (square and round shapes) via binding of specific targeting sequences, PTS1 and PTS2, respectively
Plant Peroxisomes: Biogenesis and Function. Jianping Hu, et al. Plant Cell. 2012 Jun;24(6):2279-2303. PMC3406917, F3

Schematic Diagram of Matrix Protein Import into Peroxisomes.Cytosolic PEX5 and PEX7 recognize their cargo proteins (square and round shapes) via binding of specific targeting sequences, PTS1 and PTS2, respectively. Cargo-loaded PEX5 associates with the membrane via interactions with PEX13 and PEX14 and probably also via interactions with the lipid phase. PEX7 cannot dock to the membrane on its own and depends on physical interaction with PEX5 for docking. PTS1- and PTS2-bound cargo is released to the matrix, and the receptors are recycled back into the cytosol via a mechanism that probably requires ATP-dependent ubiquitination of PEX5 (represented by a star) by PEX4 and the RING complex comprised of PEX2, PEX10, and PEX12. The ubiquitinated PEX5 is then removed from the membrane via the action of the AAA ATPases PEX6 and PEX1, which are tethered by APEM9. The route that PEX7 takes through the pathway, in particular whether it accompanies PEX5 throughout the import cycle, is unknown.

Automatic matches of the figure's words to Homo sapiens gene names (unchecked): PEX7, PEX1, PEX6, PEX5
